# PGAM5
Type: protein
Organism: Homo sapiens
Identifier: Q96HS1
Protein name: Serine/threonine-protein phosphatase PGAM5, mitochondrial

Curated causal relations that act on it:
1. KEAP1 (Kelch-like ECH-associated protein 1) destabilizes PGAM5 by binding.
  Evidence (PMID 17046835; Chlorocebus aethiops, COS-1 cell): Keap1-dependent ubiquitination of PGAM5 results in proteasome-dependent degradation of PGAM5. Keap1 is a Bric-a-Brac (BTB) 2 -Kelch protein that functions as a substrate adaptor protein for a Cul3-dependent E3 ubiquitin ligase complex.
2. Cullin 3-RBX1-Skp1 (complex: RBX1, SKP1, CUL3) destabilizes PGAM5 by polyubiquitination.
  Evidence (PMID 17046835; Chlorocebus aethiops, COS-1 cell): Keap1-dependent ubiquitination of PGAM5 results in proteasome-dependent degradation of PGAM5. Keap1 is a Bric-a-Brac (BTB) 2 -Kelch protein that functions as a substrate adaptor protein for a Cul3-dependent E3 ubiquitin ligase complex.